# STT3, dolichyl-diphosphooligosaccharide--protein glycosyltransferase subunit STT3 (Saccharomyces cerevisiae S288c)

Lipid-related gene in the LIPID MAPS Proteome Database (LMP007278). Gene ID 852862. UniProt P39007.

Synonyms: -
Alternate names: dolichyl-diphosphooligosaccharide--protein glycosyltransferase subunit STT3
EC Number: 2.4.99.18
Catalytic Activity: Dolichyl diphosphooligosaccharide + [protein]- L-asparagine = dolichyl diphosphate + a glycoprotein with the oligosaccharide chain attached by N-beta-D-glycosyl linkage to a protein L-asparagine.
Function: Catalytic subunit of the N-oligosaccharyl transferase (OST) complex which catalyzes the transfer of a high mannose oligosaccharide to an asparagine residue within an Asn-X-Ser/Thr consensus motif in nascent polypeptide chains. N-glycosylation occurs cotranslationally and the complex associates with the Sec61 complex at the channel-forming translocon complex that mediates protein translocation across the endoplasmic reticulum (ER). All subunits are required for a maximal enzyme activity. {ECO:0000269 PubMed:12359722}.
Pathway: Protein modification; protein glycosylation.
Similarity: Belongs to the STT3 family. {ECO:0000305}.
Subcellular Location: Endoplasmic reticulum membrane; Multi-pass membrane protein.
Subunit: Component of the oligosaccharyltransferase (OST) complex, which appears to exist in two assemblies comprising OST1, OST2, OST4, OST5, STT3, SWP1, WPB1, and either OST3 or OST6. OST3, OST4 and STT3 probably form a subcomplex. May interact directly with OST3, OST4, OST6, WBP1 and SWP1. Interacts with SEC61. {ECO:0000269 PubMed:10677492, ECO:0000269 PubMed:15831493, ECO:0000269 PubMed:15886282, ECO:0000269 PubMed:9405463, ECO:0000269 PubMed:9435788}.
KEGG pathways: N-Glycan biosynthesis; Protein processing in endoplasmic reticulum; Various types of N-glycan biosynthesis
GO function: dolichyl-diphosphooligosaccharide-protein glycotransferase activity (IC)
GO process: protein N-linked glycosylation (IPI)
GO component: integral component of membrane (IEA); oligosaccharyltransferase complex (IPI)
Domains: Oligosaccharyl transferase, STT3 subunit